Pathway: peptidyl-diphthamide biosynthesis
Organism: Dictyostelium discoideum (Social amoeba)

Class: Protein modification

Member: 2-(3-amino-3-carboxypropyl)histidine synthase subunit 1, gene dph1, UniProt Q54PW5, EC 2.5.1.108
  L-histidyl-[translation elongation factor 2] + S-adenosyl-L-methionine = 2-[(3S)-amino-3-carboxypropyl]-L-histidyl-[translation elongation factor 2] + S-methyl-5'-thioadenosine + H(+) [RHEA:36783]
  Cofactors: [4Fe-4S] cluster
Member: 2-(3-amino-3-carboxypropyl)histidine synthase subunit 2, gene dph2, UniProt B0G132
  Cofactors: [4Fe-4S] cluster
  Function: Required for the first step of diphthamide biosynthesis, a post-translational modification of histidine which occurs in elongation factor 2 (By similarity). Dph1 and dph2 transfer a 3-amino-3-carboxypropyl (ACP) group from S-adenosyl-L-methionine (SAM) to a histidine residue, the reaction is assisted by a reduction system comprising dph3 and a NADH-dependent reductase (By similarity). Facilitates the reduction of the catalytic iron-sulfur cluster found in the dph1 subunit (By similarity).
  Evidence for the pathway: curator inference
Member: Diphthine methyl ester synthase, gene dph5, UniProt Q75JG8, EC 2.1.1.314
  2-[(3S)-amino-3-carboxypropyl]-L-histidyl-[translation elongation factor 2] + 4 S-adenosyl-L-methionine = diphthine methyl ester-[translation elongation factor 2] + 4 S-adenosyl-L-homocysteine + 3 H(+) [RHEA:42652]
Member: Diphthine methyltransferase homolog, gene wdr85, UniProt Q55C80, EC 3.1.1.97
  diphthine methyl ester-[translation elongation factor 2] + H2O = diphthine-[translation elongation factor 2] + methanol + H(+) [RHEA:42656]
